Reaction: O2 + Guaran <-> Unknown + H2O2 (SABIO-RK)

Gibberella zeae: galactose oxidase (EC 1.1.3.9).
  - O2 + Guaran => Unknown + H2O2; rate law Michaelis-Menten; pH 7, 22 °C; concentration(unknown compound) 0.015 mg/ml, Km(Guaran) 0.00031 M
Gibberella zeae: galactose oxidase (EC 1.1.3.9), GAOA (P0CS93). Source: Structural and kinetic studies of a series of mutants of galactose oxidase identified by directed evolution (PMID 15047910).
  - Guaran + O2 => Unknown + H2O2; cofactor Cu2+; recombinant; pH 7, 25 °C; concentration(unknown compound) 0.0001625 to 0.001 mg/ml, kcat 42.8 ± 2.3 s^-1, concentration(Guaran) 0.01
  - O2 + Guaran => H2O2 + Unknown; cofactor Cu2+
  - Guaran + O2 => Unknown + H2O2; cofactor Cu2+
  - Guaran + O2 => H2O2 + Unknown; cofactor Cu2+
  - O2 + Guaran => Unknown + H2O2; cofactor Cu2+